Drug: Metamizole
KEGG drug D08188
Also called: Methamizole; Dolemicin (TN)

Properties:
Formula: C13H17N3O4S
Exact mass: 311.0940
Mol weight: 311.36

Efficacy:
Analgesic, Antipyretic

Cross-references:
CAS: 50567-35-6
PubChem: 96024878
LigandBox: D08188
